MNXR187881: reaction in the MetaNetX namespace

Reaction: H(+) + (4Z,7Z,10Z,13Z,16Z,19Z)-docosahexaenoate + O2 = (4Z,7Z,10Z,13Z,15E,17R,19Z)-17-hydroperoxydocosahexaenoic acid
Mass and charge balanced.
Compounds:
- H(+) (MNXM1; mnx:PROTON), H, charge 1, SMILES [H+]
- (4Z,7Z,10Z,13Z,16Z,19Z)-docosahexaenoate (MNXM7161; chebi:77016), C22H31O2, charge -1, SMILES CC/C=C\C/C=C\C/C=C\C/C=C\C/C=C\C/C=C\CCC(=O)[O-]
- O2 (MNXM735438; chebi:15379), O2, charge 0, SMILES O=O
- (4Z,7Z,10Z,13Z,15E,17R,19Z)-17-hydroperoxydocosahexaenoic acid (MNXM33736; chebi:138590), C22H32O4, charge 0, SMILES CC/C=C\C[C@H](/C=C/C=C\C/C=C\C/C=C\C/C=C\CCC(=O)O)OO

The same reaction in each source database:
- ModelSEED rxn48241: O2 + Docosahexaenoic acid = (4Z,7E,10Z,13Z,15Z,17R,19Z)-17-hydroperoxydocosa 4,7,10,13,15,19-hexaenoate
